EC 6.1.1.20: phenylalanine--tRNA ligase (part 2 of 2)

Other names: phenylalanine translase; phenylalanyl-tRNA synthetase
Class: Ligases (EC 6.-.-.-) > Forming carbon-oxygen bonds (EC 6.1.-.-) > Ligases forming aminoacyl-tRNA and related compounds (EC 6.1.1.-)
Reaction catalysed:
- tRNA(Phe) + L-phenylalanine + ATP = L-phenylalanyl-tRNA(Phe) + AMP + diphosphate + H(+)
Rhea reactions: tRNA(Phe) + L-phenylalanine + ATP = L-phenylalanyl-tRNA(Phe) + AMP + diphosphate + H(+) (RHEA:19413)
Cofactors recorded on its proteins: Mg(2+) (999)

- Marinobacter nauticus (strain ATCC 700491 / DSM 11845 / VT8) (Marinobacter aquaeolei): pheS (A1U2B9)
- Marinomonas sp. (strain MWYL1): pheS (A6VYH7)
- Mesomycoplasma hyopneumoniae (strain 232) (Mycoplasma hyopneumoniae): pheT (Q601U6)
- Mesomycoplasma hyopneumoniae (strain 7448) (Mycoplasma hyopneumoniae): pheT (Q4A891)
- Mesomycoplasma hyopneumoniae (strain J / ATCC 25934 / NCTC 10110) (Mycoplasma hyopneumoniae): pheT (Q4AA64)
- Mesoplasma florum (strain ATCC 33453 / NBRC 100688 / NCTC 11704 / L1) (Acholeplasma florum): pheS (Q6F165), pheT (Q6F166)
- Mesorhizobium japonicum (strain LMG 29417 / CECT 9101 / MAFF 303099) (Mesorhizobium loti (strain MAFF 303099)): pheS (Q98CP9), pheT (Q98CQ1)
- Metallosphaera sedula (strain ATCC 51363 / DSM 5348 / JCM 9185 / NBRC 15509 / TH2): pheS (A4YIL1), pheT (A4YIL0)
- Methanocaldococcus jannaschii (strain ATCC 43067 / DSM 2661 / JAL-1 / JCM 10045 / NBRC 100440) (Methanococcus jannaschii): pheS (Q57911), pheT (Q58508)
- Methanocella arvoryzae (strain DSM 22066 / NBRC 105507 / MRE50): pheS (Q0W0X9), pheT (Q0W0X4)
- Methanococcoides burtonii (strain DSM 6242 / NBRC 107633 / OCM 468 / ACE-M): pheT (Q12YP2)
- Methanococcus aeolicus (strain ATCC BAA-1280 / DSM 17508 / OCM 812 / Nankai-3): pheT (A6UWT1)
- Methanococcus maripaludis (strain C5 / ATCC BAA-1333): pheS (A4FW27), pheT (A4FWS3)
- Methanococcus maripaludis (strain C6 / ATCC BAA-1332): pheT (A9AA58)
- Methanococcus maripaludis (strain C7 / ATCC BAA-1331): pheS (A6VH81), pheT (A6VGJ4)
- Methanococcus maripaludis (strain DSM 14266 / JCM 13030 / NBRC 101832 / S2 / LL): pheS (Q6LX56), pheT (Q6LXU2)
- Methanococcus vannielii (strain ATCC 35089 / DSM 1224 / JCM 13029 / OCM 148 / SB): pheS (A6UQD9), pheT (A6UPQ4)
- Methanocorpusculum labreanum (strain ATCC 43576 / DSM 4855 / Z): pheS (A2ST81), pheT (A2ST82)
- Methanoculleus marisnigri (strain ATCC 35101 / DSM 1498 / JR1): pheS (A3CT76), pheT (A3CT77)
- Methanopyrus kandleri (strain AV19 / DSM 6324 / JCM 9639 / NBRC 100938): pheS (Q8TYM5), pheT (Q8TX56)
- Methanoregula boonei (strain DSM 21154 / JCM 14090 / 6A8): pheT (A7I615)
- Methanosarcina acetivorans (strain ATCC 35395 / DSM 2834 / JCM 12185 / C2A): pheS (Q8TUA2), pheT (Q8TPF7)
- Methanosarcina barkeri (strain Fusaro / DSM 804): pheS (Q46CQ6), pheT (Q468N7)
- Methanosarcina mazei (strain ATCC BAA-159 / DSM 3647 / Goe1 / Go1 / JCM 11833 / OCM 88) (Methanosarcina frisia): pheS (Q8PWV6), pheT (Q8PTA5)
- Methanosphaera stadtmanae (strain ATCC 43021 / DSM 3091 / JCM 11832 / MCB-3): pheT (Q2NGX9)
- Methanosphaerula palustris (strain ATCC BAA-1556 / DSM 19958 / E1-9c): pheT (B8GEX4)
- Methanospirillum hungatei JF-1 (strain ATCC 27890 / DSM 864 / NBRC 100397 / JF-1): pheS (Q2FLL0), pheT (Q2FLL1)
- Methanothermobacter thermautotrophicus (strain ATCC 29096 / DSM 1053 / JCM 10044 / NBRC 100330 / Delta H) (Methanobacterium thermoautotrophicum): pheS (O26837), pheT (O26864)
- Methanothrix thermoacetophila (strain DSM 6194 / JCM 14653 / NBRC 101360 / PT) (Methanosaeta thermophila): pheT (A0B993)
- Methylibium petroleiphilum (strain ATCC BAA-1232 / LMG 22953 / PM1): pheS (A2SH03)
- Methylobacillus flagellatus (strain ATCC 51484 / DSM 6875 / VKM B-1610 / KT): pheS (Q1GZS1)
- Methylobacterium nodulans (strain LMG 21967 / CNCM I-2342 / ORS 2060): pheS (B8IP76)
- Methylobacterium radiotolerans (strain ATCC 27329 / DSM 1819 / JCM 2831 / NBRC 15690 / NCIMB 10815 / 0-1): pheS (B1M6P5)
- Methylobacterium sp. (strain 4-46): pheS (B0UPJ5)
- Methylocella silvestris (strain DSM 15510 / CIP 108128 / LMG 27833 / NCIMB 13906 / BL2): pheS (B8ESQ6)
- Methylococcus capsulatus (strain ATCC 33009 / NCIMB 11132 / Bath): pheS (Q60AZ0), pheT (Q60AY9)
- Moorella thermoacetica (strain ATCC 39073 / JCM 9320): pheS (Q2RHN7), pheT (Q2RHN8)
- Mus musculus (Mouse): Farsa (Q8C0C7), Farsb (Q9WUA2), Fars2 (Q99M01)
- Mycobacterium avium (strain 104): pheS (A0QHB6)
- Mycobacterium bovis (strain ATCC BAA-935 / AF2122/97): pheS (Q7VEV4), pheT (Q7VEV3)
- Mycobacterium bovis (strain BCG / Pasteur 1173P2): pheS (A1KJ66)
- Mycobacterium bovis (strain BCG / Tokyo 172 / ATCC 35737 / TMC 1019): pheS (C1ANS2)
- Mycobacterium leprae (strain TN): pheS (Q9CC17), pheT (Q9CC16)
- Mycobacterium tuberculosis (strain ATCC 25177 / H37Ra): pheS (A5U306)
- Mycobacterium tuberculosis (strain ATCC 25618 / H37Rv): pheS (P9WFU3), pheT (P9WFU1)
- Mycobacterium tuberculosis (strain CDC 1551 / Oshkosh): pheS (P9WFU2), pheT (P9WFU0)
- Mycolicibacterium gilvum (strain PYR-GCK) (Mycobacterium gilvum (strain PYR-GCK)): pheS (A4T9V2)
- Mycolicibacterium paratuberculosis (strain ATCC BAA-968 / K-10) (Mycobacterium paratuberculosis): pheS (Q740J1), pheT (Q740J0)
- Mycolicibacterium vanbaalenii (strain DSM 7251 / JCM 13017 / BCRC 16820 / KCTC 9966 / NRRL B-24157 / PYR-1) (Mycobacterium vanbaalenii): pheS (A1TAB5)
- Mycoplasma capricolum subsp. capricolum (strain California kid / ATCC 27343 / NCTC 10154): pheS (Q2SSA0), pheT (Q2SS99)
- Mycoplasma mobile (strain ATCC 43663 / 163K / NCTC 11711) (Mesomycoplasma mobile): pheT (Q6KHC8)
- Mycoplasma mycoides subsp. mycoides SC (strain CCUG 32753 / NCTC 10114 / PG1): pheS (Q6MT17), pheT (Q6MT18)
- Mycoplasmoides gallisepticum (strain R(low / passage 15 / clone 2)) (Mycoplasma gallisepticum): pheS (Q7NBB8), pheT (Q7NBB7)
- Mycoplasmoides genitalium (strain ATCC 33530 / DSM 19775 / NCTC 10195 / G37) (Mycoplasma genitalium): pheS (P47436), pheT (P47437)
- Mycoplasmoides pneumoniae (strain ATCC 29342 / M129 / Subtype 1) (Mycoplasma pneumoniae): pheS (P75564), pheT (P75563)
- Mycoplasmopsis pulmonis (strain UAB CTIP) (Mycoplasma pulmonis): pheT (Q98QL4)
- Mycoplasmopsis synoviae (strain 53) (Mycoplasma synoviae): pheT (Q4A6A2)
- Myxococcus xanthus (strain DK1622): pheS (Q1D6E0)
- Natranaerobius thermophilus (strain ATCC BAA-1301 / DSM 18059 / JW/NM-WN-LF): pheS (B2A5N5)
- Natronomonas pharaonis (strain ATCC 35678 / DSM 2160 / CIP 103997 / JCM 8858 / NBRC 14720 / NCIMB 2260 / Gabara) (Halobacterium pharaonis): pheT (Q3ITU5)
- Neisseria gonorrhoeae (strain ATCC 700825 / FA 1090): pheS (Q5F9U0), pheT (Q5F9T6)
- Neisseria meningitidis serogroup A / serotype 4A (strain DSM 15465 / Z2491): pheS (Q9JR76), pheT (Q9JVA0)
- Neisseria meningitidis serogroup B (strain ATCC BAA-335 / MC58): pheS (Q9K092), pheT (Q9K089)
- Nitratidesulfovibrio vulgaris (strain ATCC 29579 / DSM 644 / CCUG 34227 / NCIMB 8303 / VKM B-1760 / Hildenborough) (Desulfovibrio vulgaris): pheS (Q728R9), pheT (Q728S0)
- Nitratidesulfovibrio vulgaris (strain DP4) (Desulfovibrio vulgaris): pheS (A1VBB8)
- Nitratidesulfovibrio vulgaris (strain DSM 19637 / Miyazaki F) (Desulfovibrio vulgaris): pheS (B8DPM8)
- Nitrobacter hamburgensis (strain DSM 10229 / NCIMB 13809 / X14): pheS (Q1QS22)
- Nitrobacter winogradskyi (strain ATCC 25391 / DSM 10237 / CIP 104748 / NCIMB 11846 / Nb-255): pheS (Q3SWK7), pheT (Q3SWK8)
- Nitrosococcus oceani (strain ATCC 19707 / BCRC 17464 / JCM 30415 / NCIMB 11848 / C-107): pheS (Q3JBZ8), pheT (Q3JBZ7)
- Nitrosomonas europaea (strain ATCC 19718 / CIP 103999 / KCTC 2705 / NBRC 14298): pheS (Q82VV5), pheT (Q82VV6)
- Nitrosospira multiformis (strain ATCC 25196 / NCIMB 11849 / C 71): pheS (Q2YBS2), pheT (Q2YBS1)
- Nocardia farcinica (strain IFM 10152): pheS (Q5YYH7), pheT (Q5YYH6)
- Nostoc punctiforme (strain ATCC 29133 / PCC 73102): pheS (B2IUA1)
- Nostoc sp. (strain PCC 7120 / SAG 25.82 / UTEX 2576): pheS (Q8YMT4), pheT (Q8YMH5)
- Novosphingobium aromaticivorans (strain ATCC 700278 / DSM 12444 / CCUG 56034 / CIP 105152 / NBRC 16084 / F199): pheS (Q2GAI8), pheT (Q2GAI7)
- Oceanobacillus iheyensis (strain DSM 14371 / CIP 107618 / JCM 11309 / KCTC 3954 / HTE831): pheS (Q8EPH4), pheT (Q8EPH5)
- Oenococcus oeni (strain ATCC BAA-331 / PSU-1): pheS (Q04FD8)
- Oleidesulfovibrio alaskensis (strain ATCC BAA-1058 / DSM 17464 / G20) (Desulfovibrio alaskensis): pheS (Q30Y15), pheT (Q30Y16)
- Onion yellows phytoplasma (strain OY-M): pheS (Q6YPX9), pheT (Q6YPX7)
- Parabacteroides distasonis (strain ATCC 8503 / DSM 20701 / CIP 104284 / JCM 5825 / NCTC 11152): pheS (A6LA92)
- Paraburkholderia phytofirmans (strain DSM 17436 / LMG 22146 / PsJN) (Burkholderia phytofirmans): pheS (B2SZF8)
- Paracidovorax citrulli (strain AAC00-1) (Acidovorax citrulli): pheS (A1TR35)
- Paracoccus denitrificans (strain Pd 1222): pheS (A1B4B8)
- Paramagnetospirillum magneticum (strain ATCC 700264 / AMB-1) (Magnetospirillum magneticum): pheT (Q2VYZ1)
- Parasynechococcus marenigrum (strain WH8102): pheS (Q7TTU6), pheT (Q7U6V9)
- Pasteurella multocida (strain Pm70): pheS (P57860), pheT (P57859)
- Pectobacterium atrosepticum (strain SCRI 1043 / ATCC BAA-672) (Erwinia carotovora subsp. atroseptica): pheS (Q6D4H2), pheT (Q6D4H3)
- Pectobacterium carotovorum subsp. carotovorum (strain PC1): pheS (C6DFZ0)
- Pelagibacter ubique (strain HTCC1062): pheS (Q4FNH5), pheT (Q4FNH4)
- Pelobacter propionicus (strain DSM 2379 / NBRC 103807 / OttBd1): pheS (A1ARE1)
- Pelodictyon phaeoclathratiforme (strain DSM 5477 / BU-1): pheS (B4SB89)
- Pelotomaculum thermopropionicum (strain DSM 13744 / JCM 10971 / SI): pheS (A5D0U1)
- Persephonella marina (strain DSM 14350 / EX-H1): pheS (C0QT55)
- Petrotoga mobilis (strain DSM 10674 / SJ95): pheS (A9BFH2)
- Phaeodactylum tricornutum (strain CCAP 1055/1): pheT (A0T0H4)
- Phenylobacterium zucineum (strain HLK1): pheS (B4R9C6)
- Phocaeicola vulgatus (strain ATCC 8482 / DSM 1447 / JCM 5826 / CCUG 4940 / NBRC 14291 / NCTC 11154) (Bacteroides vulgatus): pheS (A6L2I3)
- Photobacterium profundum (strain SS9): pheS (Q6LQ72), pheT (Q6LQ73)
- Photorhabdus laumondii subsp. laumondii (strain DSM 15139 / CIP 105565 / TT01) (Photorhabdus luminescens subsp. laumondii): pheS (Q7N3Q0), pheT (Q7N3Q1)
- Phytoplasma australiense: pheS (B1VA93)
- Plasmodium vivax (strain Salvador I): PVX_081300 (A5K9S0), PVX_090880 (A5K464)
- Pongo abelii (Sumatran orangutan) (Pongo pygmaeus abelii): FARSA (Q5RFA2), FARSB (Q5R7F7)
- Porphyra purpurea (Red seaweed) (Ulva purpurea): pheT (P51346)
- Porphyromonas gingivalis (strain ATCC 33277 / DSM 20709 / CIP 103683 / JCM 12257 / NCTC 11834 / 2561): pheS (B2RLI5)
- Porphyromonas gingivalis (strain ATCC BAA-308 / W83): pheS (Q7MU04), pheT (Q7MXR4)
- Prochlorococcus marinus (strain MIT 9312): pheS (Q319M1), pheT (Q31AV5)
- Prochlorococcus marinus (strain MIT 9313): pheS (Q7TV42), pheT (Q7V7K5)
- Prochlorococcus marinus (strain NATL2A): pheS (Q46JK1), pheT (Q46KZ8)
- Prochlorococcus marinus (strain SARG / CCMP1375 / SS120): pheS (Q7VAV9), pheT (Q7VBX6)
- Prochlorococcus marinus subsp. pastoris (strain CCMP1986 / NIES-2087 / MED4): pheS (Q7V0I7), pheT (Q7V1J8)
- Prosthecochloris aestuarii (strain DSM 271 / SK 413): pheS (B4S3C8)
- Proteus mirabilis (strain HI4320): pheS (B4ETL0)
- Protochlamydia amoebophila (strain UWE25): pheS (Q6MDC0), pheT (Q6MEA6)
- Pseudoalteromonas atlantica (strain T6c / ATCC BAA-1087): pheS (Q15SX7)
- Pseudoalteromonas translucida (strain TAC 125): pheT (Q3IIL2)
- Pseudomonas aeruginosa (strain ATCC 15692 / DSM 22644 / CIP 104116 / JCM 14847 / LMG 12228 / 1C / PRS 101 / PAO1): pheS (Q9I0A3), pheT (Q9I0A4)
- Pseudomonas aeruginosa (strain LESB58): pheS (B7V310)
- Pseudomonas aeruginosa (strain UCBPP-PA14): pheS (Q02NN7)
- Pseudomonas entomophila (strain DSM 28517 / CCUG 61470 / CECT 7985 / L48): pheS (Q1IC11)
- Pseudomonas fluorescens (strain ATCC BAA-477 / NRRL B-23932 / Pf-5): pheS (Q4KEW0), pheT (Q4KEV9)
- Pseudomonas fluorescens (strain Pf0-1): pheS (Q3KEX8), pheT (Q3KEX7)
- Pseudomonas fluorescens (strain SBW25): pheS (C3JZN3)
- Pseudomonas paraeruginosa (strain DSM 24068 / PA7) (Pseudomonas aeruginosa (strain PA7)): pheS (A6V489)
- Pseudomonas putida (strain ATCC 47054 / DSM 6125 / CFBP 8728 / NCIMB 11950 / KT2440): pheS (Q88K23), pheT (Q88K22)
- Pseudomonas putida (strain ATCC 700007 / DSM 6899 / JCM 31910 / BCRC 17059 / LMG 24140 / F1): pheS (A5W5D7)
- Pseudomonas putida (strain GB-1): pheS (B0KKR4)
- Pseudomonas putida (strain W619): pheS (B1J6U8)
- Pseudomonas savastanoi pv. phaseolicola (strain 1448A / Race 6) (Pseudomonas syringae pv. phaseolicola (strain 1448A / Race 6)): pheS (Q48JR9), pheT (Q48JR8)
- Pseudomonas syringae pv. syringae (strain B728a): pheS (Q4ZUG3), pheT (Q4ZUG2)
- Pseudomonas syringae pv. tomato (strain ATCC BAA-871 / DC3000): pheS (Q883H8), pheT (Q883H7)
- Psychrobacter arcticus (strain DSM 17307 / VKM B-2377 / 273-4): pheS (Q4FQ65), pheT (Q4FQ66)
- Pyrobaculum aerophilum (strain ATCC 51768 / DSM 7523 / JCM 9630 / CIP 104966 / NBRC 100827 / IM2): pheS (Q8ZX61), pheT (Q8ZWQ7)
- Pyrobaculum arsenaticum (strain DSM 13514 / JCM 11321 / PZ6): pheS (A4WHY5)
- Pyrobaculum calidifontis (strain DSM 21063 / JCM 11548 / VA1): pheS (A3MUA4)
- Pyrococcus abyssi (strain GE5 / Orsay): pheS (Q9UYX3), pheT (Q9UYX2)
- Pyrococcus furiosus (strain ATCC 43587 / DSM 3638 / JCM 8422 / Vc1): pheS (Q8U261), pheT (Q8U260)
- Pyrococcus horikoshii (strain ATCC 700860 / DSM 12428 / JCM 9974 / NBRC 100139 / OT-3): pheS (O58391), pheT (O73984)
- Pyropia yezoensis (Susabi-nori) (Porphyra yezoensis): pheT (Q1XDE1)
- Ralstonia nicotianae (strain ATCC BAA-1114 / GMI1000) (Ralstonia solanacearum): pheS (Q8XZ25), pheT (Q8XZ24)
- Ralstonia pickettii (strain 12J): pheS (B2UGJ4)
- Rattus norvegicus (Rat): Farsa (Q505J8), Fars2 (Q6AYQ3)
- Rhizobium etli (strain ATCC 51251 / DSM 11541 / JCM 21823 / NBRC 15573 / CFN 42): pheS (Q2KDK0)
- Rhizobium etli (strain CIAT 652): pheS (B3PYE2)
- Rhizobium johnstonii (strain DSM 114642 / LMG 32736 / 3841) (Rhizobium leguminosarum bv. viciae): pheS (Q1MMP3)
- Rhizobium leguminosarum bv. trifolii (strain WSM2304): pheS (B5ZXS0)
- Rhizobium meliloti (strain 1021) (Ensifer meliloti) (Sinorhizobium meliloti): pheS (Q92ST0), pheT (Q92SS9)
- Rhizobium rhizogenes (strain K84 / ATCC BAA-868) (Agrobacterium radiobacter): pheS (B9J7G4)
- Rhizorhabdus wittichii (strain DSM 6014 / CCUG 31198 / JCM 15750 / NBRC 105917 / EY 4224 / RW1) (Sphingomonas wittichii): pheS (A5V922)
- Rhodopirellula baltica (strain DSM 10527 / NCIMB 13988 / SH1): pheS (Q7UP75), pheT (Q7UP77)
- Rhodopseudomonas palustris (strain ATCC BAA-98 / CGA009): pheS (Q6NDR7), pheT (Q6NDR9)
- Rhodopseudomonas palustris (strain BisB18): pheS (Q21C64)
- Rhodopseudomonas palustris (strain BisB5): pheS (Q13ET5)
- Rhodopseudomonas palustris (strain TIE-1): pheS (B3Q5X1)
- Rhodospirillum centenum (strain ATCC 51521 / SW): pheS (B6IPK0)
- Rhodospirillum rubrum (strain ATCC 11170 / ATH 1.1.1 / DSM 467 / LMG 4362 / NCIMB 8255 / S1): pheS (Q2RNH8), pheT (Q2RNH7)
- Rickettsia africae (strain ESF-5): pheS (C3PNE3)
- Rickettsia akari (strain Hartford): pheS (A8GND9)
- Rickettsia bellii (strain OSU 85-389): pheS (A8GWH2)
- Rickettsia bellii (strain RML369-C): pheS (Q1RIS9), pheT (Q1RIS8)
- Rickettsia canadensis (strain McKiel): pheS (A8EZ06)
- Rickettsia conorii (strain ATCC VR-613 / Malish 7): pheS (Q92I39), pheT (Q92I38)
- Rickettsia felis (strain ATCC VR-1525 / URRWXCal2) (Rickettsia azadi): pheS (Q4ULS5), pheT (Q4ULS4)
- Rickettsia peacockii (strain Rustic): pheS (C4K2A1)
- Rickettsia prowazekii (strain Madrid E): pheS (Q9ZDB5), pheT (Q9ZDB4)
- Rickettsia rickettsii (strain Sheila Smith): pheS (A8GS12)
- Rickettsia typhi (strain ATCC VR-144 / Wilmington): pheS (Q68WW2), pheT (Q68WW1)
- Roseiflexus castenholzii (strain DSM 13941 / HLO8): pheS (A7NJ67)
- Roseiflexus sp. (strain RS-1): pheS (A5US42)
- Roseobacter denitrificans (strain ATCC 33942 / OCh 114) (Erythrobacter sp. (strain OCh 114)) (Roseobacter denitrificans): pheS (Q16BG6)
- Ruegeria pomeroyi (strain ATCC 700808 / DSM 15171 / DSS-3) (Silicibacter pomeroyi): pheS (Q5LMG9), pheT (Q5LMS3)
- Ruegeria sp. (strain TM1040) (Silicibacter sp.): pheS (Q1GDM3)
- Ruthia magnifica subsp. Calyptogena magnifica: pheS (A1AWT1)
- Saccharolobus islandicus (strain L.S.2.15 / Lassen #1) (Sulfolobus islandicus): pheT (C3MJ88)
- Saccharolobus islandicus (strain M.14.25 / Kamchatka #1) (Sulfolobus islandicus): pheT (C3MYY0)
- Saccharolobus islandicus (strain M.16.27) (Sulfolobus islandicus): pheT (C3N028)
- Saccharolobus islandicus (strain M.16.4 / Kamchatka #3) (Sulfolobus islandicus): pheT (C4KJ68)
- Saccharolobus islandicus (strain Y.G.57.14 / Yellowstone #1) (Sulfolobus islandicus): pheT (C3N8B1)
- Saccharolobus islandicus (strain Y.N.15.51 / Yellowstone #2) (Sulfolobus islandicus): pheT (C3NMS5)
- Saccharolobus solfataricus (strain ATCC 35092 / DSM 1617 / JCM 11322 / P2) (Sulfolobus solfataricus): pheS (P95961), pheT (P95960)
- Saccharomyces cerevisiae (strain ATCC 204508 / S288c) (Baker's yeast): FRS2 (P15625), FRS1 (P15624), MSF1 (P08425)
- Saccharophagus degradans (strain 2-40 / ATCC 43961 / DSM 17024): pheS (Q21KD6)
- Salinibacter ruber (strain DSM 13855 / M31): pheS (Q2RYT4), pheT (Q2RYT3)
- Salmonella agona (strain SL483): pheS (B5F7F8)
- Salmonella choleraesuis (strain SC-B67): pheS (Q57PU9), pheT (Q57PU8)
- Salmonella dublin (strain CT_02021853): pheS (B5FJA4)
- Salmonella enteritidis PT4 (strain P125109): pheS (B5QVW4)
- Salmonella gallinarum (strain 287/91 / NCTC 13346): pheS (B5RAW9)
- Salmonella heidelberg (strain SL476): pheS (B4TGH5)
- Salmonella newport (strain SL254): pheS (B4T4N2)
- Salmonella paratyphi A (strain AKU_12601): pheS (B5BA38)
- Salmonella paratyphi A (strain ATCC 9150 / SARB42): pheS (Q5PH92), pheT (Q5PH85)
- Salmonella paratyphi B (strain ATCC BAA-1250 / SPB7): pheS (A9N238)
- Salmonella paratyphi C (strain RKS4594): pheS (C0Q642)
- Salmonella schwarzengrund (strain CVM19633): pheS (B4TUF4)
- Salmonella typhi: pheS (P67039), pheT (Q8Z6I4)
- Salmonella typhimurium (strain LT2 / SGSC1412 / ATCC 700720): pheS (P67038), pheT (P15434)
- Schizosaccharomyces pombe (strain 972 / ATCC 24843) (Fission yeast): frs2 (O42870), frs1 (O42849), mfs1 (O74952)
- Serratia proteamaculans (strain 568): pheS (A8GDQ9)
- Shewanella amazonensis (strain ATCC BAA-1098 / SB2B): pheS (A1S702)
- Shewanella baltica (strain OS185): pheS (A6WMK4)
- Shewanella baltica (strain OS223): pheS (B8E7F5)
- Shewanella denitrificans (strain OS217 / ATCC BAA-1090 / DSM 15013): pheS (Q12NU0)
- Shewanella frigidimarina (strain NCIMB 400): pheS (Q083K7)
- Shewanella oneidensis (strain ATCC 700550 / JCM 31522 / CIP 106686 / LMG 19005 / NCIMB 14063 / MR-1): pheS (Q8EFA0), pheT (Q8EF99)
- Shewanella putrefaciens (strain CN-32 / ATCC BAA-453): pheS (A4Y6G8)
- Shewanella sediminis (strain HAW-EB3): pheS (A8FWI2)
- Shewanella sp. (strain MR-7): pheS (Q0HUP8)
- Shewanella sp. (strain W3-18-1): pheS (A1RK14)
- Shewanella woodyi (strain ATCC 51908 / MS32): pheS (B1KRE3)
- Shigella boydii serotype 18 (strain CDC 3083-94 / BS512): pheS (B2U392)
- Shigella boydii serotype 4 (strain Sb227): pheS (Q321K6), pheT (Q321K5)
- Shigella dysenteriae serotype 1 (strain Sd197): pheS (Q32FI5), pheT (Q32FI6)
- Shigella flexneri: pheS (Q83L37), pheT (Q83L36)
- Shigella flexneri serotype 5b (strain 8401): pheS (Q0T4S4)
- Shigella sonnei (strain Ss046): pheS (Q3Z262), pheT (Q3Z261)
- Shouchella clausii (strain KSM-K16) (Alkalihalobacillus clausii): pheS (Q5WEJ5), pheT (Q5WEJ6)
- Sinorhizobium fredii (strain NBRC 101917 / NGR234): pheS (C3MCQ0)
- Sinorhizobium medicae (strain WSM419) (Ensifer medicae): pheS (A6UF74)
- Sodalis glossinidius (strain morsitans): pheS (Q2NT28), pheT (Q2NT27)
- Solibacter usitatus (strain Ellin6076): pheT (Q01SP7)
- Sorangium cellulosum (strain So ce56) (Polyangium cellulosum (strain So ce56)): pheS (A9GN91)
- Staphylococcus aureus: pheS (P68849), pheT (Q9AGR3)
- Staphylococcus aureus (strain COL): pheS (Q5HGU6), pheT (Q5HGU5)
- Staphylococcus aureus (strain JH1): pheS (A6U0V5)
- Staphylococcus aureus (strain JH9): pheS (A5IS24)
- Staphylococcus aureus (strain MRSA252): pheS (Q6GHU7), pheT (Q6GHU6)
- Staphylococcus aureus (strain MSSA476): pheS (Q6GA76), pheT (Q6GA75)
- Staphylococcus aureus (strain MW2): pheS (P68850), pheT (Q8NX60)
- Staphylococcus aureus (strain Mu3 / ATCC 700698): pheS (A7X160)
- Staphylococcus aureus (strain Mu50 / ATCC 700699): pheS (P68847), pheT (P67040)
- Staphylococcus aureus (strain N315): pheS (P68848), pheT (P67041)
- Staphylococcus aureus (strain NCTC 8325 / PS 47): pheS (Q2FZD9)
- Staphylococcus aureus (strain Newman): pheS (A6QG39)
- Staphylococcus aureus (strain USA300 / TCH1516): pheS (A8Z1R9)
- Staphylococcus aureus (strain USA300): pheS (Q2FHU3), pheT (Q2FHU2)
- Staphylococcus aureus (strain bovine RF122 / ET3-1): pheS (Q2YX87), pheT (Q2YX86)
- Staphylococcus carnosus (strain TM300): pheS (B9DPU8)
- Staphylococcus epidermidis (strain ATCC 12228 / FDA PCI 1200): pheS (Q8CSY9), pheT (Q8CSY8)
- Staphylococcus epidermidis (strain ATCC 35984 / DSM 28319 / BCRC 17069 / CCUG 31568 / BM 3577 / RP62A): pheS (Q5HQ36), pheT (Q5HQ35)
- Staphylococcus haemolyticus (strain JCSC1435): pheS (Q4L5E3), pheT (Q4L5E4)
- Staphylococcus saprophyticus subsp. saprophyticus (strain ATCC 15305 / DSM 20229 / NCIMB 8711 / NCTC 7292 / S-41): pheS (Q49WQ5), pheT (Q49WQ6)
- Stenotrophomonas maltophilia (strain K279a): pheS (B2FN75)
- Stenotrophomonas maltophilia (strain R551-3): pheS (B4SQH0)
- Streptococcus agalactiae serotype III (strain NEM316): pheS (Q8E5U3), pheT (Q8E5U1)
- Streptococcus agalactiae serotype Ia (strain ATCC 27591 / A909 / CDC SS700): pheS (Q3K1I9), pheT (Q3K1I7)
- Streptococcus agalactiae serotype V (strain ATCC BAA-611 / 2603 V/R): pheS (Q8E066), pheT (Q8E064)
- Streptococcus equi subsp. equi (strain 4047): pheS (C0M7G8)
- Streptococcus equi subsp. zooepidemicus (strain H70): pheS (C0MH11)
- Streptococcus equi subsp. zooepidemicus (strain MGCS10565): pheS (B4U2E8)
- Streptococcus mutans serotype c (strain ATCC 700610 / UA159): pheS (Q8CWX1), pheT (Q8CWX2)
- Streptococcus pneumoniae (strain 70585): pheS (C1C5V0)
- Streptococcus pneumoniae (strain ATCC BAA-255 / R6): pheS (Q8DQT8), pheT (Q8DQT6)
- Streptococcus pneumoniae (strain Hungary19A-6): pheS (B1IAA1)
- Streptococcus pneumoniae (strain JJA): pheS (C1CCV6)
- Streptococcus pneumoniae serotype 2 (strain D39 / NCTC 7466): pheS (Q04LU1)
- Streptococcus pneumoniae serotype 4 (strain ATCC BAA-334 / TIGR4): pheS (Q97S36), pheT (Q97S34)
- Streptococcus pyogenes serotype M1: pheS (Q9A0I1), pheT (Q9A0I0)
- Streptococcus pyogenes serotype M18 (strain MGAS8232): pheS (Q8P1K1), pheT (Q8P1K0)
- Streptococcus pyogenes serotype M28 (strain MGAS6180): pheT (Q48UC5)
- Streptococcus pyogenes serotype M3 (strain ATCC BAA-595 / MGAS315): pheS (P0DG50), pheT (P0DG52)
- Streptococcus pyogenes serotype M3 (strain SSI-1): pheS (P0DG51), pheT (P0DG53)
- Streptococcus pyogenes serotype M49 (strain NZ131): pheS (B5XKQ6)
- Streptococcus pyogenes serotype M6 (strain ATCC BAA-946 / MGAS10394): pheS (Q5XCX4), pheT (Q5XCX3)
- Streptococcus thermophilus (strain ATCC BAA-250 / LMG 18311): pheS (Q5M3S5), pheT (Q5M3S7)
- Streptococcus thermophilus (strain ATCC BAA-491 / LMD-9): pheS (Q03K19)
- Streptococcus thermophilus (strain CNRZ 1066): pheS (Q5LZ70), pheT (Q5LZ72)
- Streptococcus uberis (strain ATCC BAA-854 / 0140J): pheS (B9DRU2)
- Streptomyces avermitilis (strain ATCC 31267 / DSM 46492 / JCM 5070 / NBRC 14893 / NCIMB 12804 / NRRL 8165 / MA-4680): pheS (Q828C7), pheT (Q828C6)
- Streptomyces coelicolor (strain ATCC BAA-471 / A3(2) / M145): pheS (O88055), pheT (O88054)
- Sulfolobus acidocaldarius (strain ATCC 33909 / DSM 639 / JCM 8929 / NBRC 15157 / NCIMB 11770): pheS (Q4J8P9), pheT (Q4J8Q0)
- Sulfurihydrogenibium sp. (strain YO3AOP1): pheS (B2V6V0)
- Sulfurimonas denitrificans (strain ATCC 33889 / DSM 1251) (Thiomicrospira denitrificans (strain ATCC 33889 / DSM 1251)): pheS (Q30S84), pheT (Q30S83)
- Sulfurisphaera tokodaii (strain DSM 16993 / JCM 10545 / NBRC 100140 / 7) (Sulfolobus tokodaii): pheS (Q971D7), pheT (Q971D8)
- Sulfurovum sp. (strain NBC37-1): pheS (A6Q7P7)
- Symbiobacterium thermophilum (strain DSM 24528 / JCM 14929 / IAM 14863 / T): pheS (Q67QF3), pheT (Q67QF2)
- Synechococcus elongatus (strain ATCC 33912 / PCC 7942 / FACHB-805) (Anacystis nidulans R2): pheT (P74764)
- Synechococcus sp. (strain ATCC 27144 / PCC 6301 / SAUG 1402/1) (Anacystis nidulans): pheT (Q5N5G8)
- Synechococcus sp. (strain CC9605): pheT (Q3AJY9)
- Synechococcus sp. (strain CC9902): pheT (Q3AVJ1)
- Synechococcus sp. (strain JA-2-3B'a(2-13)) (Cyanobacteria bacterium Yellowstone B-Prime): pheT (Q2JHU3)
- Synechococcus sp. (strain JA-3-3Ab) (Cyanobacteria bacterium Yellowstone A-Prime): pheT (Q2JXF6)
- Synechocystis sp. (strain ATCC 27184 / PCC 6803 / Kazusa): pheS (Q55187), pheT (P74296)
- Syntrophobacter fumaroxidans (strain DSM 10017 / MPOB): pheS (A0LFC6)
- Syntrophomonas wolfei subsp. wolfei (strain DSM 2245B / Goettingen): pheS (Q0AY00)
- Syntrophotalea carbinolica (strain DSM 2380 / NBRC 103641 / GraBd1) (Pelobacter carbinolicus): pheS (Q3A4N9), pheT (Q3A4N8)
- Syntrophus aciditrophicus (strain SB): pheS (Q2LR28), pheT (Q2LR26)
- Teredinibacter turnerae (strain ATCC 39867 / T7901): pheS (C5BSQ6)
- Thermobifida fusca (strain YX): pheS (Q47N75), pheT (Q47N76)
- Thermococcus gammatolerans (strain DSM 15229 / JCM 11827 / EJ3): pheS (C5A5Y9), pheT (C5A5Z0)
- Thermococcus kodakarensis (strain ATCC BAA-918 / JCM 12380 / KOD1) (Pyrococcus kodakaraensis (strain KOD1)): pheS (Q76KA8), pheT (Q76KA7)
- Thermococcus onnurineus (strain NA1): pheS (B6YTJ4), pheT (B6YTJ3)
- Thermococcus sibiricus (strain DSM 12597 / MM 739): pheS (C6A236), pheT (C6A237)
- Thermofilum pendens (strain DSM 2475 / Hrk 5): pheT (A1RYS1)
- Thermoplasma acidophilum (strain ATCC 25905 / DSM 1728 / JCM 9062 / NBRC 15155 / AMRC-C165): pheS (P57693), pheT (P57694)
- Thermoplasma volcanium (strain ATCC 51530 / DSM 4299 / JCM 9571 / NBRC 15438 / GSS1): pheS (Q979U4), pheT (Q97B53)
- Thermosynechococcus vestitus (strain NIES-2133 / IAM M-273 / BP-1): pheS (Q8DL09), pheT (Q8DL37)
- Thermotoga maritima (strain ATCC 43589 / DSM 3109 / JCM 10099 / NBRC 100826 / MSB8): pheS (Q9WZS8), pheT (Q9WZS9)
- Thermotoga neapolitana (strain ATCC 49049 / DSM 4359 / NBRC 107923 / NS-E): pheS (B9KAE8)
- Thermotoga petrophila (strain ATCC BAA-488 / DSM 13995 / JCM 10881 / RKU-1): pheS (A5IIW2)
- Thermotoga sp. (strain RQ2): pheS (B1LCK9)
- Thermus thermophilus: pheS (P27001), pheT (P27002)
- Thermus thermophilus (strain ATCC 27634 / DSM 579 / HB8): pheS (Q5SGX2), pheT (Q5SGX1)
- Thermus thermophilus (strain ATCC BAA-163 / DSM 7039 / HB27): pheS (Q72HA1), pheT (Q72HA0)
- Thioalkalivibrio sulfidiphilus (strain HL-EbGR7): pheS (B8GRI4)
- Thiobacillus denitrificans (strain ATCC 25259 / T1): pheS (Q3SK30), pheT (Q3SK29)
- Tolumonas auensis (strain DSM 9187 / NBRC 110442 / TA 4): pheS (C4LFG9)
- Treponema pallidum (strain DSM 117211 / Nichols): pheS (O83938), pheT (O83059)
- Treponema pallidum subsp. pallidum (strain SS14): pheS (B2S4L0), pheT (B2S1W3)
- Trichlorobacter lovleyi (strain ATCC BAA-1151 / DSM 17278 / SZ) (Geobacter lovleyi): pheS (B3E1T9)
- Trichormus variabilis (strain ATCC 29413 / PCC 7937) (Anabaena variabilis): pheS (Q3MB99), pheT (Q3MAZ7)
- Tropheryma whipplei (strain TW08/27) (Whipple's bacillus): pheS (Q83HH3), pheT (Q83HH4)
- Tropheryma whipplei (strain Twist) (Whipple's bacillus): pheS (Q83GS9), pheT (Q83GS8)
- Ureaplasma parvum serovar 3 (strain ATCC 27815 / 27 / NCTC 11736): pheS (B1AJ99)
- Ureaplasma parvum serovar 3 (strain ATCC 700970): pheS (Q9PQ32), pheT (Q9PQ33)
- Ureaplasma urealyticum serovar 10 (strain ATCC 33699 / Western): pheS (B5ZBV3)
- Vairimorpha ceranae (strain BRL01) (Microsporidian parasite) (Nosema ceranae): NCER_100038 (C4V6K5), NCER_101490 (C4VA52)
- Variovorax paradoxus (strain S110): pheS (C5CUU6)
- Verminephrobacter eiseniae (strain EF01-2): pheS (A1WMG9)
- Vibrio atlanticus (strain LGP32) (Vibrio splendidus (strain Mel32)): pheS (B7VPK0)
- Vibrio campbellii (strain ATCC BAA-1116): pheS (A7MVJ5)
- Vibrio cholerae serotype O1 (strain ATCC 39315 / El Tor Inaba N16961): pheS (Q9KSN7), pheT (Q9KSN6)
- Vibrio cholerae serotype O1 (strain ATCC 39541 / Classical Ogawa 395 / O395): pheS (A5F1W4)
- Vibrio cholerae serotype O1 (strain M66-2): pheS (C3LLR5)
- Vibrio parahaemolyticus serotype O3:K6 (strain RIMD 2210633): pheS (Q87Q60), pheT (Q87Q59)
- Vibrio vulnificus (strain CMCP6): pheS (Q8DA40), pheT (Q8DA39)
- Vibrio vulnificus (strain YJ016): pheS (Q7MK39), pheT (Q7MK40)
- Wigglesworthia glossinidia brevipalpis: pheS (Q8D3B6), pheT (Q8D3B5)
- Wolbachia pipientis subsp. Culex pipiens (strain wPip): pheS (B3CMZ6)
- Wolbachia pipientis wMel: pheS (Q73IM5), pheT (Q73HW5)
- Wolbachia sp. subsp. Brugia malayi (strain TRS): pheS (Q5GTJ5), pheT (Q5GSH5)
- Wolbachia sp. subsp. Drosophila simulans (strain wRi): pheS (C0R5D1)
- Wolinella succinogenes (strain ATCC 29543 / DSM 1740 / CCUG 13145 / JCM 31913 / LMG 7466 / NCTC 11488 / FDC 602W) (Vibrio succinogenes): pheS (Q7M8Y9), pheT (Q7M8Y8)
- Xanthomonas campestris pv. campestris (strain 8004): pheS (Q4UW53), pheT (Q4UW52)
- Xanthomonas campestris pv. campestris (strain ATCC 33913 / DSM 3586 / NCPPB 528 / LMG 568 / P 25): pheS (Q8P7Z5), pheT (Q8P7Z6)
- Xanthomonas campestris pv. campestris (strain B100): pheS (B0RRH3)
- Xanthomonas citri pv. citri (strain 306): pheS (Q8PJE4), pheT (Q8PJE5)
- Xanthomonas euvesicatoria pv. vesicatoria (strain 85-10) (Xanthomonas campestris pv. vesicatoria): pheS (Q3BRU1), pheT (Q3BRU2)
- Xanthomonas oryzae pv. oryzae (strain KACC10331 / KXO85): pheS (Q5GXY4), pheT (Q5GXY5)
- Xanthomonas oryzae pv. oryzae (strain MAFF 311018): pheS (Q2P0Z9), pheT (Q2P100)
- Xanthomonas oryzae pv. oryzae (strain PXO99A): pheS (B2SUL9)
- Xenopus laevis (African clawed frog): farsa-a (Q6AZG6), farsa-b (Q7SYV0)
- Xylella fastidiosa (strain 9a5c): pheS (Q9PFD7), pheT (Q9PFD6)
- Xylella fastidiosa (strain M12): pheS (B0U5D9)
- Xylella fastidiosa (strain M23): pheS (B2I9P4)
- Xylella fastidiosa (strain Temecula1 / ATCC 700964): pheS (Q87AB5), pheT (Q87AB6)
- Yersinia enterocolitica serotype O:8 / biotype 1B (strain NCTC 13174 / 8081): pheS (A1JML2)
- Yersinia pestis: pheS (Q8ZDX0), pheT (Q8ZDX1)
- Yersinia pestis (strain Pestoides F): pheS (A4TIL5)
- Yersinia pestis bv. Antiqua (strain Angola): pheS (A9R0A4)
- Yersinia pestis bv. Antiqua (strain Antiqua): pheS (Q1C733)
- Yersinia pestis bv. Antiqua (strain Nepal516): pheS (Q1CIG8)
- Yersinia pseudotuberculosis serotype I (strain IP32953): pheS (Q669Z5), pheT (Q669Z6)
- Yersinia pseudotuberculosis serotype IB (strain PB1/+): pheS (B2K664)
- Yersinia pseudotuberculosis serotype O:1b (strain IP 31758): pheS (A7FHG5)
- Yersinia pseudotuberculosis serotype O:3 (strain YPIII): pheS (B1JJ21)
- Zymomonas mobilis subsp. mobilis (strain ATCC 31821 / ZM4 / CP4): pheS (Q5NMC2), pheT (Q5NMC3)
